Metyrapone Drug Metabolism Action Pathway (PW145109)

Organism: Homo sapiens
Category: Drug Action

Compounds and other labels in the diagram:
Metyrapone